Target: H2AC20
Organism: Homo sapiens
Identifier: Q16777
Protein name: Histone H2A type 2-C

Regulation collected from pathway and interaction resources:
1. RNF2 (E3 ubiquitin-protein ligase RING2) activates H2AC20 [HINT, SPIKE; PMID 16714294, 16943429, 20351251, 21772249, 25470042, 25519132, 16702407]
2. RNF8 (E3 ubiquitin-protein ligase RNF8) activates H2AC20 [ACSN, HINT, SPIKE; PMID 19203579, 21706008, 22980979, 28525740, 18001824]
3. DZIP3 (E3 ubiquitin-protein ligase DZIP3) activates H2AC20 [SIGNOR; PMID 18206970]
4. SLBP (Histone RNA hairpin-binding protein) activates H2AC20 [SIGNOR; PMID 19155325]
5. Signalling regulators without a cited paper, each activates H2AC20: E2F1, HDAC1, HDAC10, HDAC11, HDAC2, HDAC3, HDAC4, HDAC5, HDAC6, HDAC7, HDAC8, HDAC9 [Wang]
6. FOXP3 (Forkhead box protein P3) regulates transcription of H2AC20 [HTRIdb; PMID 20554955]
7. Monoubiquitination at Lys119 by DZIP3 [SIGNOR; PMID 18206970]
8. Binding partners, no direction known: BAP1 [BioGRID, HINT; PMID 20436459, 26739236]; H2BC21 [HINT, Wang; PMID 24526689, 35271311, 37327775, 38267599]; H3C13 [HINT, Wang; PMID 32911482]; H4C6 [HINT, Wang; PMID 14578449, 22467210, 32911482, 37327775, 38267599, 8598932]; MYSM1 [HINT, InnateDB; PMID 17707232, 21245042]; UBE2B [BioGRID, HINT; PMID 23339190, 20080676]; UBR2 [BioGRID, HINT; PMID 22616001, 20080676]; USP16 [BioGRID, HINT; PMID 17914355, 21245042]

Intercellular roles and location: ecm, intracellular